Organism: Rattus norvegicus
Source: PhosphoSitePlus regulatory sites

Modified sites with a known effect (4):
- T222 phosphorylation: LPGQMTGtPITPLKD | function: molecular association, regulation | process: cytoskeletal reorganization | protein binding: GRASP55 (disrupted) | note: inhibits Golgi stack formation in interphase cells and enhances Golgi fragmentation in mitotic cells | PMID 20083603
- T225 phosphorylation: QMTGTPItPLKDGFT | function: molecular association, regulation | process: cell cycle regulation; cytoskeletal reorganization | protein binding: GRASP55 (disrupted) | note: inhibits Golgi stack formation in interphase cells and enhances Golgi fragmentation in mitotic cells | PMID 18385516; 20083603
- S245 phosphorylation: SVSPPSLsPPGTAGV | function: molecular association, regulation | process: cytoskeletal reorganization | protein binding: GRASP55 (disrupted) | note: inhibits Golgi stack formation in interphase cells and enhances Golgi fragmentation in mitotic cells | PMID 20083603
- T249 phosphorylation: PSLSPPGtAGVEQSL | process: cell cycle regulation | PMID 18385516

Protein: Gorasp2 (golgi reassembly stacking protein 2)
Protein type: Motility/polarity/chemotaxis; Vesicle
UniProt: Q9R064
